Organism: Homo sapiens

Complexes listed under this subunit:
1. TFDP2, [this subunit] [PDB; PDB:1cf7]

Subunit: E2F4